rad-9 (WB:WBGene00004295)
GO-CAM causal activity model. Organism: Caenorhabditis elegans.

Annotated activities:
- WBGene00004295 acts causally upstream of or within response to UV [PMID 7152245]
- WBGene00004295 acts causally upstream of or within embryo development ending in birth or egg hatching [PMID 7152245]